nudix hydrolase 7
Class: enzyme
Family: Hydrolases & Lipases
Genes: human NUDT7; mouse Nudt7; rat Nudt7

Ligands:
- NUDT7-COV-1 (inhibitor, inhibition; pIC50 6.0; human)